superpathway of pyrimidine ribonucleotides de novo biosynthesis

Organisms with evidence: Arabidopsis thaliana col, Escherichia coli K-12 substr. MG1655, Homo sapiens
Source: MetaCyc
The source copy stores no step order; order and directions below are inferred from shared metabolites.

Identifier: PWY0-162
Synonyms: pyrimidine biosynthesis
Pathway class: Pyrimidine Ribonucleotide De Novo Biosynthesis
Part of: superpathway of histidine, purine, and pyrimidine biosynthesis; superpathway of pyrimidine deoxyribonucleotides de novo biosynthesis
Sub-pathways: UTP and CTP de novo biosynthesis; UMP biosynthesis I
Linked pathways: L-glutamine -> L-glutamine biosynthesis I; L-aspartate -> L-aspartate biosynthesis; CTP -> UTP and CTP dephosphorylation I -> pyrimidine deoxyribonucleotides de novo biosynthesis I
Expected taxonomic range: Eukaryota; Bacteria
Key reactions: dihydroorotate dehydrogenase
References: PMID 12369616, 15604701, 16024685, 9576794, 16669783

Summary:
General Background

Pyrimidine and purine nucleoside triphosphates are the activated precursors of DNA and RNA. The pyrimidine deoxyribonucleoside triphosphates dCTP and dTTP are incorporated into DNA while the ribonucleoside triphosphates CTP and UTP are incorporated into RNA. In addition, their diphosphates form activated derivatives of other molecules, such as UDP-α-D-glucose, CMP-3-deoxy-β-D-manno-octulosonate and dTDP-α-D-fucopyranose, for use in biosynthesis of polysaccharides, glycoproteins and phospholipids [PMID 9576794, 12369616, 16024685, 16669783].

In addition to de novo biosynthesis, salvage pathways reutilize exogenous free bases and nucleosides and some of the resulting pyrimidine nucleotides can enter the de novo biosynthesis pathways (see pyrimidine ribonucleosides salvage I, pyrimidine nucleobases salvage I and pyrimidine deoxyribonucleosides salvage). The de novo biosynthetic pathways consume relatively large amounts of high energy phosphate and reducing power, and thus organisms prefer to use salvage pathways when possible. However, the de novo biosynthetic pathways are necessary when exogenous precursors are limiting. In order to conserve resources, the de novo pathways are regulated both by allosteric enzymes and at the gene expression level. These essential, evolutionarily conserved biosynthetic and salvage pathways are found in both prokaryotes and eukaryotes.

The pyrimidine nucleotide de novo biosynthetic pathway derives in part from the central metabolic precursors oxaloacetate and D-ribose 5-phosphate. L-aspartate, a precursor of pyrimidine ribonucleotides, is derived from oxaloacetate, which is generated in the TCA cycle.

About This Pathway

The de novo biosynthesis of UMP appears to be one of the most ancient biochemical pathways as it is evolutionary conserved in all species. The pathway converts hydrogen carbonate, L-glutamine, L-aspartate and 5-phospho-α-D-ribose 1-diphosphate (PRPP) to UMP (UMP), a pyrimidine nucleotide that can be subsequently converted to all other pyrimidine nucleotides.

The enzyme UMP kinase catalyzes the phosphorylation of UMP to form UDP. The eukaryotic enzyme also catalyzes the phosphorylation of CMP to CDP, and was thus named UMP/CMP kinase [PMID 15604701].

The penultimate enzyme in this pathway, nucleoside diphosphate kinase (NDK), catalyzes a reaction in which the terminal phosphate of a nucleoside triphosphate is transferred to a nucleoside diphosphate - in this case, the transfer of a phosphate from the purine ATP to the pyrimidine UDP, forming UTP. The enzyme has a broad substrate specificity, and is involved in the biosynthesis of several nucleoside-triphosphates, including formation of CTP from CDP.

Interconversion between thymidine and cytidine nucleotides is possible only at the level of nucleoside triphosphates, by the glutamine (or ammonia)-dependent enzyme CTP synthase.

Steps:
1. 2 ATP + L-glutamine + hydrogencarbonate + H2O => L-glutamate + carbamoyl phosphate + 2 ADP + phosphate + 2 H+ (EC 6.3.5.5; CARBPSYN-RXN)
   enzyme: carbamoyl-phosphate synthetase, gene not recorded (protein carbamoyl-phosphate synthetase A large subunit + carbamoyl-phosphate synthetase A small subunit); cofactors: Mg2+; activated by K+; inhibited by tetraethylammonium, triethanolamine, Li+, tris, L-arginine, tetramethylammonium
   enzyme: glutamine-dependent carbamoyl-phosphate synthase [Homo sapiens], encoded by CAD (P27708); located in cytoplasm
   enzyme: carbamoyl-phosphate synthase (glutamine-hydrolysing) [Bacillus subtilis], encoded by pyrAA (BSU15510) + pyrAB (BSU15520)
   enzyme: carbamoyl phosphate synthase [Saccharomyces cerevisiae], encoded by URA2 (YJL130C); inhibited by UTP (allosteric); located in cytosol
   enzyme: carbamoyl phosphate synthetase [Escherichia coli], encoded by carB (b0033) + carA (b0032); cofactors: Mg2+; activated by L-ornithine (allosteric), IMP (allosteric), ammonium (allosteric), K+; inhibited by UMP (allosteric), acivicin, cyanate (competitive), 6-diazo-5-oxo-L-norleucine, L-2-amino-4-oxo-5-chloropentanoate, L-azaserine; located in cytosol
   enzyme: carbamoyl-phosphate synthetase [Saccharomyces cerevisiae], encoded by CPA1 (YOR303W) + CPA2 (YJR109C)
   enzyme: carbamoyl phosphate synthetase [Bacillus subtilis], encoded by carB, carA
2. L-aspartate + carbamoyl phosphate <=> H+ + N-carbamoyl-L-aspartate + phosphate (EC 2.1.3.2; ASPCARBTRANS-RXN)
   enzyme: aspartate transcarbamylase [Thermotoga maritima], encoded by pyrBI (TM_1642)
   enzyme: aspartate carbamoyltransferase [Arabidopsis thaliana], encoded by AT3G20330 (At3g20330)
   enzyme: aspartate carbamoyltransferase [Saccharomyces cerevisiae], encoded by URA2 (YJL130C); activated by UTP (allosteric); located in cytosol
   enzyme: aspartate carbamoyltransferase [Homo sapiens], encoded by CAD (P27708); located in cytoplasm
   enzyme: aspartate carbamoyltransferase [Bacillus subtilis], encoded by pyrB (BSU15490)
   enzyme: aspartate carbamoyltransferase [Escherichia coli], encoded by pyrB (b4245) + pyrI (b4244); activated by ATP (allosteric); inhibited by N-(phosphonacetyl)-L-aspartate (competitive), succinate (competitive), CTP (allosteric); located in cytosol
3. H+ + N-carbamoyl-L-aspartate <=> (S)-dihydroorotate + H2O (EC 3.5.2.3; DIHYDROOROT-RXN)
   enzyme: dihydroorotase [Escherichia coli], encoded by pyrC (b1062); cofactors: Zn2+; located in cytosol
   enzyme: dihydrooratase [Saccharomyces cerevisiae], encoded by URA4 (YLR420W)
   enzyme: dihydroorotase [Homo sapiens], encoded by CAD (P27708); located in cytoplasm
   enzyme: dihydroorotase [Bacillus subtilis], encoded by pyrC (BSU15500)
4. an electron-transfer quinone [out] + (S)-dihydroorotate => an electron-transfer quinol [out] + orotate (EC 1.3.5.2; DIHYDROOROTATE-DEHYDROGENASE-RXN)
   enzyme: dihydroorotate dehydrogenase [Arabidopsis thaliana], encoded by PYRD (At5g23300)
   enzyme: dihydroorotate dehydrogenase [Escherichia coli], encoded by pyrD (b0945); cofactors: FMN; inhibited by orotate (competitive); located in cytosol, inner membrane (sensu Gram-negative Bacteria)
5. 5-phospho-α-D-ribose 1-diphosphate + orotate <=> orotidine 5'-phosphate + diphosphate (EC 2.4.2.10; OROPRIBTRANS-RXN)
   enzyme: orotate phosphoribosyltransferase [Saccharomyces cerevisiae], encoded by URA5 (YML106W), URA10 (YMR271C)
   enzyme: orotate phosphoribosyltransferase [Escherichia coli], encoded by pyrE (b3642); cofactors: Mg2+; located in cytosol
   enzyme: orotate phosphoribosyltransferase [Bacillus subtilis], encoded by pyrE (BSU15560)
   enzyme: orotate phosphoribosyltransferase [Arabidopsis thaliana], encoded by PYRE-F (At3g54470)
6. orotidine 5'-phosphate + H+ => UMP + CO2 (EC 4.1.1.23; OROTPDECARB-RXN)
   enzyme: orotidine-5'-phosphate decarboxylase [Arabidopsis thaliana], encoded by PYRE-F (At3g54470)
   enzyme: orotidine-5'-phosphate decarboxylase [Escherichia coli], encoded by pyrF (b1281); inhibited by 6-phosphonouridine 5'-monophosphate (competitive); located in cytosol
   enzyme: orotidine-5'-phosphate decarboxylase [Saccharomyces cerevisiae], encoded by URA3 (YEL021W); inhibited by 1-(5'-phospho-β-D-ribofuranosyl)barbiturate
   enzyme: orotidine 5'-phosphate decarboxylase [Bacillus subtilis], encoded by pyrF (BSU15550)
7. ATP + UMP => ADP + UDP (EC 2.7.4.22, 2.7.4.14; RXN-12002)
   enzyme: UMP kinase [Escherichia coli], encoded by pyrH (b0171); activated by GTP (allosteric); inhibited by UTP (competitive); located in cytosol
   enzyme: UMP kinase [Homo sapiens], encoded by CMPK1 (P30085)
   enzyme: UMP kinase [Saccharomyces cerevisiae], encoded by URA6 (YKL024C); located in cytosol, nuclear lumen
   enzyme: UMP kinase [Arabidopsis thaliana], encoded by PYR6 (At5g26667); inhibited by P1,P5-bis(5'-adenosyl) pentaphosphate (competitive)
8. ATP + UDP => ADP + UTP (EC 2.7.4.6; UDPKIN-RXN)
   enzyme: UDP kinase [Saccharomyces cerevisiae], encoded by YNK1 (YKL067W)
   enzyme: UDP kinase [Homo sapiens], encoded by NME1 (P15531) + NME2 (P22392)
   enzyme: UDP kinase [Escherichia coli], encoded by ndk (b2518); located in cytosol
   enzyme: UDP kinase [Escherichia coli], encoded by adk (b0474); inhibited by AMP; located in cytosol
   enzyme: UDP kinase [Arabidopsis thaliana], encoded by NDPK1 (At4g09320)
9. ATP + UTP + L-glutamine + H2O => 2 H+ + ADP + phosphate + CTP + L-glutamate (EC 6.3.4.2; CTPSYN-RXN)
   enzyme: CTP synthetase [Bacillus subtilis], encoded by pyrG (BSU37150)
   enzyme: CTP synthase [Homo sapiens], encoded by CTPS2 (Q9NRF8), CTPS1 (P17812)
   enzyme: CTP synthetase [Escherichia coli], encoded by pyrG (b2780); cofactors: Mg2+; activated by GTP (allosteric); inhibited by thiourea dioxide (irreversible), NADH, CTP (competitive), 2-thiouridine 5'-triphosphate (competitive), NADPH, gemcitabine 5'-triphosphate (competitive), GTP (allosteric), L-glutamate-5-semialdehyde (mixed); located in cytosol

Genes (35): CAD, pyrAA, pyrAB, URA2, carB, carA, CPA1, CPA2, pyrBI, AT3G20330, pyrB, pyrI, pyrC, URA4, PYRD, pyrD, URA5, pyrE, URA10, PYRE-F, pyrF, URA3, pyrH, CMPK1, URA6, PYR6, YNK1, NME1, NME2, ndk, adk, NDPK1, pyrG, CTPS2, CTPS1
